Organism: Methanococcus vannielii (strain ATCC 35089 / DSM 1224 / JCM 13029 / OCM 148 / SB)

Sub-pathway: (R)-mevalonate from acetyl-CoA
Step 2 of 3: Hydroxymethylglutaryl-CoA synthase, gene Mevan_0526, UniProt A6UPL1, EC 2.3.3.10
  acetoacetyl-CoA + acetyl-CoA + H2O => (3S)-3-hydroxy-3-methylglutaryl-CoA + CoA + H(+) [RHEA:10188]
  Function: Catalyzes the condensation of acetyl-CoA with acetoacetyl-CoA to form 3-hydroxy-3-methylglutaryl-CoA (HMG-CoA). Functions in the mevalonate (MVA) pathway leading to isopentenyl diphosphate (IPP), a key precursor for the biosynthesis of isoprenoid compounds that are building blocks of archaeal membrane lipids.
  Evidence for the pathway: by sequence model

Pathway: (R)-mevalonate biosynthesis (metabolic intermediate biosynthesis) in Methanococcus vannielii (strain ATCC 35089 / DSM 1224 / JCM 13029 / OCM 148 / SB).
